Organism: Escherichia coli K-12 MG1655
Source: RegulonDB 14.5
Location: 193521-196534, forward strand
Promoter sequences: the transcription start is the capital letter

Genes in order:
1. dxr (b0173): 1-deoxy-D-xylulose 5-phosphate reductoisomerase
2. ispZ (b4809): small regulatory RNA IspZ
3. ispU (b0174): ditrans,polycis-undecaprenyl-diphosphate synthase [(2E,6E)-farnesyl-diphosphate specific]
4. cdsA (b0175): CDP-diglyceride synthetase

Transcription units:
- dxr, ispU, cdsA. Strong evidence, PMID 31127859.
- ispZ, ispU, cdsA, from promoter ispUp1, start 0 from ispZ, sequence tccggctacagagagtcgcgctatttgttagcgtagggcttcagtgatatagtctgcgccAtctgatcgtaagtagttggc. Strong evidence, PMID 31127859.
- cdsA. Weak evidence.
- ispU, cdsA, from promoter ispUp2, start -2 from ispU, sequence tttttttgtataggcttcagtattcctgagtaccgtaaaccctgtcagggaataaaaaacGcgtgatgttgtctgctactc. Strong evidence, PMID 31127859.

Operon: dxr-uppS-cdsA
